Curated chemical-gene interactions, Comparative Toxicogenomics Database
Organism: Paracyclopina nana

The compound affects the expression of mRNA:
- CYP20A1 (PMID 28088650)

Compound: bisphenol A (MeSH C006780)
